Pathway: L-lysine biosynthesis via DAP pathway
Organism: Klebsiella pneumoniae

Class: Amino-acid biosynthesis

Sub-pathway: (S)-tetrahydrodipicolinate from L-aspartate
Step 4 of 4: 4-hydroxy-tetrahydrodipicolinate reductase, gene dapB, UniProt P45415, EC 1.17.1.8
  (S)-2,3,4,5-tetrahydrodipicolinate + NAD(+) + H2O = (2S,4S)-4-hydroxy-2,3,4,5-tetrahydrodipicolinate + NADH + H(+) [RHEA:35323]
  (S)-2,3,4,5-tetrahydrodipicolinate + NADP(+) + H2O = (2S,4S)-4-hydroxy-2,3,4,5-tetrahydrodipicolinate + NADPH + H(+) [RHEA:35331]
  Location: Cytoplasm
  Function: Catalyzes the conversion of 4-hydroxy-tetrahydrodipicolinate (HTPA) to tetrahydrodipicolinate.
